BioModels BIOMD0000000450: Reyes-Palomares2012 -  a combined model hepatic polyamine and sulfur aminoacid metabolism - version2 (part 1 of 2)

Organism: Mammalia
Publication: PMID 21814788
Annotated as: GO:0000096, GO:0006595

Reyes-Palomares2012 - a combined model hepatic polyamine and sulfur aminoacid metabolism - version2
Mammalian polyamine metabolism consists of a bi-cycle with two required entrances, omithine and S-adenosyl methionine (SAM), and several alternative exists. The relevant regulatory roles of the short half-life enzymes ornithine decarboxylase (ODC), S-adenosyl methione decarboxylase (SAMDC) and spermindine/spermine acetyl transferase (SSAT) in polyamine metabolism are well studied, and has been modelled here.
This model is described in the article:
A combined model of hepatic polyamine and sulfur amino acid metabolism to analyze S-adenosyl methionine availability.
Reyes-Palomares A, Montañez R, Sánchez-Jiménez F, Medina MA
Amino Acids, February 2012, Volume 42, Issue 2-3, pp 597-610
Abstract:
Many molecular details remain to be uncovered concerning the regulation of polyamine metabolism. A previous model of mammalian polyamine metabolism showed that S-adenosyl methionine availability could play a key role in polyamine homeostasis. To get a deeper insight in this prediction, we have built a combined model by integration of the previously published polyamine model and one-carbon and glutathione metabolism model, published by different research groups. The combined model is robust and it is able to achieve physiological steady-state values, as well as to reproduce the predictions of the individual models. Furthermore, a transition between two versions of our model with new regulatory factors added properly simulates the switch in methionine adenosyl transferase isozymes occurring when the liver enters in proliferative conditions. The combined model is useful to support the previous prediction on the role of S-adenosyl methionine availability in polyamine homeostasis. Furthermore, it could be easily adapted to get deeper insights on the connections of polyamines with energy metabolism.
Notes by the author:
This model combines BIOMD0000000190 and BIOMD0000000268 from BioModels Database, both models include corrections respect to their originals publications.
To simulate a MATI/MATIII switch to MATII in proliferating liver:
We set to 0 the Vmax parameters of MATI and MATIII
We included MATII reaction equation.
We add a regulation factor dependent of SAM levels in ODC and SAMDCe rates of synthesis (66.5/[SAM]).
H2O2 was increased in a 50 % according to an initial state ofproliferating and regenerating liver.

Compartments: blood (size 1) BTO:0000089; cytosol (size 1) GO:0005829; mitochondrion (size 1) GO:0005739; cell (size 1) GO:0005623

Species
- b_Methionine: symbol b_met; in blood; initial 30; fixed; KEGG C01733; CHEBI:16811
- b_Serine: symbol b_ser; in blood; initial 150; fixed; CHEBI:17822; KEGG C00716
- b_Glycine: symbol b_gly; in blood; initial 218.733; CHEBI:15428; KEGG C00037
- b_Glutamate: symbol b_glu; in blood; initial 60.4652; CHEBI:18237; KEGG C00302
- b_Cysteine: symbol b_cys; in blood; initial 183.099; KEGG C00736; CHEBI:15356
- b_GSSG: symbol b_gsg; in blood; initial 0.472633; KEGG C00127; CHEBI:17858
- b_GSH: symbol b_gsh; in blood; initial 12.5471; KEGG C00051; CHEBI:16856
- GAR: in cytosol; initial 10; fixed; CHEBI:18349; KEGG C003838
- NADPH: in cytosol; initial 50; fixed; CHEBI:16474; KEGG C00005
- Betaine: symbol BET; in cytosol; initial 50; fixed; CHEBI:17750; KEGG C00719
- dUMP: symbol DUMP; in cytosol; initial 20; fixed; KEGG C00365; CHEBI:17622
- H2O2: in cytosol; initial 0.015; fixed; CHEBI:16240; KEGG C00027
- c_THF: symbol c_thf; in cytosol; initial 4.02509; CHEBI:15635; KEGG C00101
- c_5-methyl-THF: symbol c_5mf; in cytosol; initial 5.3608; KEGG C00440; CHEBI:15641
- c_5-10-methylene-THF: symbol c_2cf; in cytosol; initial 0.463963; CHEBI:1989; KEGG C00143
- c_5-10-methenyl-THF: symbol c_1cf; in cytosol; initial 0.259498; PubChem 644350
- c_10-formyl-THF: symbol c_10f; in cytosol; initial 3.2554; KEGG C00234; CHEBI:15637
- c_DHF: symbol c_dhf; in cytosol; initial 0.0352527; CHEBI:15633; KEGG C00415
- AICAR: symbol aic; in cytosol; initial 0.944677; KEGG C04677; CHEBI:18406
- c_Glutamate: symbol c_glu; in cytosol; initial 3236.78; CHEBI:18237; KEGG C00302
- c_Cysteine: symbol c_cys; in cytosol; initial 179.792; CHEBI:15356; KEGG C00736
- Glutamyl-Cysteine: symbol glc; in cytosol; initial 9.60707; CHEBI:17515; KEGG C00669
- c_Glycine: symbol c_gly; in cytosol; initial 927.56; CHEBI:15428; KEGG C00037
- c_GSSG: symbol c_gsg; in cytosol; initial 59.8063; KEGG C00127; CHEBI:17858
- c_GSH: symbol c_gsh; in cytosol; initial 6272.51; KEGG C00051; CHEBI:16856
- Cystathionine: symbol cyt; in cytosol; initial 32.3048; PubChem 834
- Homocysteine: symbol hcy; in cytosol; initial 1.02425; CHEBI:17230; KEGG C05330
- c_Serine: symbol c_ser; in cytosol; initial 571.225; KEGG C00716; CHEBI:17822
- SAH: symbol sah; in cytosol; initial 15.5627; CHEBI:16680; KEGG C00021
- SAM: symbol sam; in cytosol; initial 65.0614; CHEBI:15414; KEGG C00019
- c_Methionine: symbol met; in cytosol; initial 50.6007; CHEBI:16811; KEGG C01733
- c_Formate: symbol c_coo; in cytosol; initial 13.9758; CHEBI:15740; KEGG C00058
- dcSAM: symbol species_1; in cytosol; initial 0.0111786; CHEBI:15625
- Putrescine: symbol species_2; in cytosol; initial 98.2036; CHEBI:17148
- Spermine: symbol species_3; in cytosol; initial 61.3595; CHEBI:15746
- Spermidine: symbol species_4; in cytosol; initial 79.5918; CHEBI:16610
- Acetylspermine: symbol species_5; in cytosol; initial 0.0272743; CHEBI:17312
- Acetylspermidine: symbol species_6; in cytosol; initial 0.903751; CHEBI:17927
- Ornithine: symbol species_7; in cytosol; initial 300; fixed; CHEBI:18257
- Acetyl-CoA: symbol species_8; in cytosol; initial 38.8334; CHEBI:15351
- CoA: symbol species_9; in cytosol; initial 160.667; CHEBI:15346
- CO2: symbol CO; in mitochondrion; initial 0; fixed; CHEBI:16526; KEGG C00011
- m_THF: symbol m_thf; in mitochondrion; initial 20.9894; CHEBI:15635; KEGG C00101
- m_5-10-methylene-THF: symbol m_2cf; in mitochondrion; initial 1.6673; CHEBI:1989; KEGG C00143
- m_5-10-methenyl-THF: symbol m_1cf; in mitochondrion; initial 1.55022; PubChem 644350
- m_10-formyl-THF: symbol m_10f; in mitochondrion; initial 15.9931; CHEBI:15637; KEGG C00234
- m_Serine: symbol m_ser; in mitochondrion; initial 2150.06; CHEBI:17822; KEGG C00716
- m_Glycine: symbol m_gly; in mitochondrion; initial 2043.47; CHEBI:15428; KEGG C00037
- m_Formate: symbol m_coo; in mitochondrion; initial 58.371; CHEBI:15740; KEGG C00058
- Folate: symbol Fol; in cell; initial 20.1; fixed; CHEBI:27470; KEGG C00504
- Formaldehyde: symbol HCHO; in cell; initial 500; fixed; CHEBI:16842; KEGG C00067
- Sarcosine: symbol src; in cell; initial 8.25411; CHEBI:15611; KEGG C00213
- Dimethylglycine: symbol dmg; in cell; initial 0.677559; CHEBI:17724; KEGG C01026

Reactions
1. b_gsh_decomp: b_GSH <=> b_Cysteine + b_Glycine + b_Glutamate
   modifiers: b_GSH
   rate = blood * function_4_b_gsh_decomp_1(b_gsh)
   GO:0006751
2. b_gsg_decomp: b_GSSG <=> 2 b_Cysteine + 2 b_Glycine + 2 b_Glutamate
   modifiers: b_GSSG
   rate = blood * function_4_b_gsg_decomp_1(b_gsg)
   GO:0006751
3. b_cys_cystine_conv: b_Cysteine => (nothing)
   modifiers: b_Cysteine
   rate = blood * function_4_b_cys_cystine_conv_1(b_cys)
   GO:0019456
4. b_cys_loss: b_Cysteine => (nothing)
   modifiers: b_Cysteine
   rate = blood * function_4_b_cys_loss_1(b_cys)
   GO:0009093
5. b_glu_loss: b_Glutamate => (nothing)
   modifiers: b_Glutamate
   rate = blood * function_4_b_glu_loss_1(b_glu)
   GO:0006538
6. b_gly_loss: b_Glycine => (nothing)
   modifiers: b_Glycine
   rate = blood * function_4_b_gly_loss_1(b_gly)
   GO:0006546
7. b_gsh_loss: b_GSH => (nothing)
   modifiers: b_GSH
   rate = blood * function_4_b_gsh_loss_1(b_gsh)
   GO:0006751
8. b_gsg_loss: b_GSSG => (nothing)
   modifiers: b_GSSG
   rate = blood * function_4_b_gsg_loss_1(b_gsg)
   GO:0006751
9. b_cys_import: (nothing) => b_Cysteine
   rate = blood * function_1(V_oCys_b)
   GO:0042883
10. b_gly_import: (nothing) => b_Glycine
   rate = blood * function_1(V_oGly_b)
   GO:0015816
11. b_glu_import: (nothing) => b_Glutamate
   rate = blood * function_1(V_oGlu_b)
   GO:0015813
12. V_c_gshHb: c_GSH <=> b_GSH
   modifiers: c_GSH
   rate = function_4_V_c_gshHb_1(K_gshHb, V_gshHb, c_gsh, cytosol)
   GO:0034635
13. V_c_gshLb: c_GSH <=> b_GSH
   modifiers: c_GSH
   rate = function_4_V_c_gshLb_1(K_gshLb, V_gshLb, c_gsh, cytosol, h_gshLb)
   GO:0034635
14. V_c_gsgHb: c_GSSG <=> b_GSSG
   modifiers: c_GSSG
   rate = function_4_V_c_gsgHb_1(K_gsgHb, V_gsgHb, c_gsg, cytosol)
   GO:0034635
15. V_c_gsgLb: c_GSSG <=> b_GSSG
   modifiers: c_GSSG
   rate = function_4_V_c_gsgLb_1(K_gsgLb, V_gsgLb, c_gsg, cytosol)
   GO:0034635
16. V_b_CYS_c: b_Cysteine <=> c_Cysteine
   modifiers: b_Cysteine
   rate = function_4_V_b_CYS_c_1(K_bcysc, V_bcysc, b_cys, cytosol)
   GO:0042883
17. V_b_GLU_c: b_Glutamate <=> c_Glutamate
   modifiers: b_Glutamate, c_Glutamate
   rate = function_4_V_b_GLU_c_1(K_bglutc, V_bglutc, b_glu, c_glu, cytosol, k_out_glu)
   GO:0015813
18. V_b_GLY_c: b_Glycine <=> c_Glycine
   modifiers: b_Glycine, c_Glycine
   rate = function_4_V_b_GLY_c_1(K_bglyc, V_bglyc, b_gly, c_gly, cytosol, k_out_gly)
   GO:0015816
19. V_b_SER_c: b_Serine <=> c_Serine
   modifiers: b_Serine, c_Serine
   rate = function_4_V_b_SER_c_1(K_bserc, V_bserc, b_ser, c_ser, cytosol, k_out_ser)
   GO:0032329
20. V_b_MET_c: b_Methionine <=> c_Methionine
   modifiers: b_Methionine, c_Methionine
   rate = function_4_V_b_MET_c_1(K_bmetc, V_bmetc, b_met, cytosol, k_out_met, met)
   GO:0015821
21. VmFTD: m_10-formyl-THF <=> m_THF
   modifiers: m_10-formyl-THF
   rate = mito * function_4_VmFTD_1(K_10f_FTD, Vm_mFTD, m_10f)
   KEGG R00941
22. VmSHMT: m_THF + m_Serine <=> m_Glycine + m_5-10-methylene-THF
   modifiers: m_5-10-methylene-THF, m_Glycine, m_Serine, m_THF
   rate = mito * function_4_VmSHMT_1(K_2cf_SHMT, K_gly_SHMT, K_ser_SHMT, K_thf_SHMT, Vf_mSHMT, Vr_mSHMT, m_2cf, m_gly, m_ser, m_thf)
   KEGG R00945
23. VmFTS: m_THF + m_Formate <=> m_10-formyl-THF
   modifiers: m_10-formyl-THF, m_Formate, m_THF
   rate = mito * function_4_VmFTS_1(K_10f_mFTS, K_coo_mFTS, K_thf_mFTS, Vf_mFTS, Vr_mFTS, m_10f, m_coo, m_thf)
   KEGG R00944
24. VmNE: m_THF + Formaldehyde <=> m_5-10-methylene-THF
   modifiers: Formaldehyde, m_5-10-methylene-THF, m_THF
   rate = function_4_VmNE_1(HCHO, k1_mNE, k2_mNE, m_2cf, m_thf, mito)
   KEGG R09093
25. V_GDC: m_THF + m_Glycine <=> m_5-10-methylene-THF + CO2
   modifiers: m_Glycine, m_THF
   rate = mito * function_4_V_GDC_1(K_gly_GDC, K_thf_GDC, Vm_GDC, m_gly, m_thf)
26. V_SDH: m_THF + Sarcosine <=> m_5-10-methylene-THF + m_Glycine
   modifiers: m_THF, Sarcosine
   rate = function_4_V_SDH_1(K_src_SDH, K_thf_SDH, Vm_SDH, m_thf, mito, src)
27. V_DMGD: m_THF + Dimethylglycine <=> m_5-10-methylene-THF + Sarcosine
   modifiers: Dimethylglycine, m_THF
   rate = function_4_V_DMGD_1(K_dmg_DMGD, K_thf_DMGD, Vm_DMGD, dmg, m_thf, mito)
28. VmMTD: m_5-10-methylene-THF <=> m_5-10-methenyl-THF
   modifiers: m_5-10-methenyl-THF, m_5-10-methylene-THF
   rate = mito * function_4_VmMTD_1(K_1cf_MTD, K_2cf_MTD, Vf_mMTD, Vr_MTD, m_1cf, m_2cf)
29. VmMTCH: m_5-10-methenyl-THF <=> m_10-formyl-THF
   modifiers: m_10-formyl-THF, m_5-10-methenyl-THF
   rate = mito * function_4_VmMTCH_1(K_10f_MTCH, K_1cf_MTCH, Vf_mMTCH, Vr_MTCH, m_10f, m_1cf)
30. VmSERc: 3 m_Serine <=> c_Serine
   modifiers: c_Serine, m_Serine
   rate = function_4_VmSERc_1(K_cser, K_mser, V_cser, V_mser, c_ser, cytosol, m_ser, mito)
31. VmHCOOHc: 3 m_Formate <=> c_Formate
   modifiers: c_Formate, m_Formate
   rate = function_4_VmHCOOHc_1(c_coo, cytosol, k_in_coo, k_out_coo, m_coo, mito)
32. VmGLYc: 3 m_Glycine <=> c_Glycine
   modifiers: c_Glycine, m_Glycine
   rate = function_4_VmGLYc_1(K_cgly, K_mgly, V_cgly, V_mgly, c_gly, cytosol, m_gly, mito)
33. V_MS: c_5-methyl-THF + Homocysteine <=> c_THF + c_Methionine
   modifiers: H2O2 (lowers the rate), c_5-methyl-THF, Homocysteine
   rate = cytosol * function_4_V_MS_1(H2O2, K_5mf_MS, K_hcy_MS, Ki_MS, Vm_MS, c_5mf, hcy, ssH2O2)
34. V_DHFR: c_DHF + NADPH <=> c_THF
   modifiers: NADPH, c_DHF
   rate = cytosol * function_4_V_DHFR_1(K_NADPH_DHFR, K_dhf_DHFR, NADPH, Vm_DHFR, c_dhf)
35. VcFTD: c_10-formyl-THF <=> c_THF
   modifiers: c_10-formyl-THF
   rate = cytosol * function_4_VcFTD_1(K_10f_FTD, Vm_cFTD, c_10f)
36. V_PGT: c_10-formyl-THF + GAR <=> AICAR + c_THF
   modifiers: GAR, c_10-formyl-THF
   rate = cytosol * function_4_V_PGT_1(GAR, K_10f_PGT, K_GAR_PGT, Vm_PGT, c_10f)
37. VcFTS: c_THF + c_Formate <=> c_10-formyl-THF
   modifiers: c_Formate, c_THF
   rate = cytosol * function_4_VcFTS_1(K_coo_cFTS, K_thf_cFTS, Vm_cFTS, c_coo, c_thf)
38. VcSHMT: c_Serine + c_THF <=> c_Glycine + c_5-10-methylene-THF
   modifiers: c_5-10-methylene-THF, c_Glycine, c_Serine, c_THF
   rate = cytosol * function_4_VcSHMT_1(K_2cf_SHMT, K_gly_SHMT, K_ser_SHMT, K_thf_SHMT, Vf_cSHMT, Vr_cSHMT, c_2cf, c_gly, c_ser, c_thf)
39. VcNE: c_THF + Formaldehyde <=> c_5-10-methylene-THF
   modifiers: Formaldehyde, c_5-10-methylene-THF, c_THF
   rate = function_4_VcNE_1(HCHO, c_2cf, c_thf, cytosol, k1_cNE, k2_cNE)
40. V_TS: dUMP + c_5-10-methylene-THF <=> c_DHF
   modifiers: dUMP, c_5-10-methylene-THF
   rate = cytosol * function_4_V_TS_1(DUMP, K_2cf_TS, K_DUMP_TS, Vm_TS, c_2cf)
   KEGG R02101
41. V_MTHFR: c_5-10-methylene-THF + NADPH <=> c_5-methyl-THF
   modifiers: SAH (raises the rate), SAM (lowers the rate), NADPH, c_5-10-methylene-THF
   rate = cytosol * function_4_V_MTHFR_1(K_2cf_MTHFR, K_NADPH_MTHFR, NADPH, Vm_MTHFR, c_2cf, sah, sam)
   KEGG R01220
42. VcMTD: c_5-10-methylene-THF <=> c_5-10-methenyl-THF + NADPH
   modifiers: c_5-10-methenyl-THF, c_5-10-methylene-THF
   rate = cytosol * function_4_VcMTD_1(K_1cf_MTD, K_2cf_MTD, Vf_cMTD, Vr_cMTD, c_1cf, c_2cf)
   KEGG R01220
43. VcMTCH: c_5-10-methenyl-THF <=> c_10-formyl-THF
   modifiers: c_10-formyl-THF, c_5-10-methenyl-THF
   rate = cytosol * function_4_VcMTCH_1(K_10f_MTCH, K_1cf_MTCH, Vf_cMTCH, Vr_MTCH, c_10f, c_1cf)
   KEGG R01655
44. V_ART: c_10-formyl-THF + AICAR <=> c_THF
   modifiers: AICAR, c_10-formyl-THF
   rate = cytosol * function_4_V_ART_1(K_10f_ART, K_aic_ART, Vm_ART, aic, c_10f)
   KEGG R04560
45. V_BHMT: Homocysteine + Betaine <=> c_Methionine + Dimethylglycine
   modifiers: H2O2 (lowers the rate), SAH (lowers the rate), SAM (lowers the rate), Betaine, Homocysteine
   rate = function_4_V_BHMT_1(BET, H2O2, K_bet_BHMT, K_hcy_BHMT, Ki_BHMT, Vm_BHMT, cytosol, hcy, sah, sam, ssH2O2)
   KEGG R02821
46. V_MATI: c_Methionine <=> SAM
   modifiers: c_GSSG, c_Methionine, SAM
   rate = cytosol * function_4_V_MATI_1(Ki_MAT1, Km_MAT1, Vm_MAT1, c_gsg, met, sam)
   KEGG R00650
47. V_MATIII: c_Methionine <=> SAM
   modifiers: c_GSSG, c_Methionine, SAM
   rate = cytosol * function_4_V_MATIII_1(Ka_MAT3, Ki_MAT3, Km_MAT3, Vm_MAT3, c_gsg, met, sam)
   KEGG R00650
48. V_GNMT: SAM + c_Glycine <=> SAH + Sarcosine
   modifiers: c_5-methyl-THF (lowers the rate), c_Glycine, SAH, SAM
   rate = function_4_V_GNMT_1(K_gly_GNMT, K_sam_GNMT, Ki_GNMT, Vm_GNMT, c_5mf, c_gly, cytosol, sah, sam)
   KEGG R00367
49. V_DNMT: SAM <=> SAH
   modifiers: SAH, SAM
   rate = cytosol * function_4_V_DNMT_1(Ki_DNMT, Km_DNMT, Vm_DNMT, sah, sam)
   KEGG R00649
50. V_SAHH: SAH <=> Homocysteine
   modifiers: Homocysteine, SAH
   rate = cytosol * function_4_V_SAHH_1(K_hcy_SAHH, K_sah_SAHH, Vf_SAHH, Vr_SAHH, hcy, sah)
   KEGG R00192
51. gluconeogenesis_ser: c_Serine => (nothing)
   modifiers: c_Serine
   rate = cytosol * function_4_gluconeogenesis_ser_1(c_ser)
   KEGG R0006565
52. V_CBS: Homocysteine + c_Serine <=> Cystathionine
   modifiers: H2O2 (raises the rate), SAH (raises the rate), SAM (raises the rate), c_Serine, Homocysteine
   rate = cytosol * function_4_V_CBS_1(H2O2, K_hcy_CBS, K_ser_CBS, Ka_CBS, Vm_CBS, c_ser, hcy, sah, sam, ssH2O2)
   KEGG R01289
53. V_CTGL: Cystathionine <=> c_Cysteine
   modifiers: Cystathionine
   rate = cytosol * function_4_V_CTGL_1(K_cyt_CTGL, Vm_CTGL, cyt)
   KEGG R00894
54. V_GCS: c_Cysteine + c_Glutamate <=> Glutamyl-Cysteine
   modifiers: H2O2 (raises the rate), c_GSH (lowers the rate), c_Cysteine, c_Glutamate, Glutamyl-Cysteine
   rate = cytosol * function_4_V_GCS_1(H2O2, K_cys_GCS, K_glu_GCS, Ka_GCS, Ke_GCS, Ki_GCS, Kp_GCS, Vm_GCS, c_cys, c_glu, c_gsh, glc, ssH2O2)
   KEGG R00894
55. cys_usage: c_Cysteine => (nothing)
   modifiers: c_Cysteine
   rate = cytosol * function_4_cys_usage_1(c_cys)
   GO:0009093
56. c_glu_usage: c_Glutamate => (nothing)
   modifiers: c_Glutamate
   rate = cytosol * function_4_c_glu_usage_1(c_glu)
   GO:0006538
57. V_GS: Glutamyl-Cysteine + c_Glycine <=> c_GSH
   modifiers: c_Glycine, c_GSH, Glutamyl-Cysteine
   rate = cytosol * function_4_V_GS_1(K_glc_GS, K_gly_GS, Ke_GS, Kp_GS, Vm_GS, c_gly, c_gsh, glc)
   KEGG R00497
58. V_GPX: 2 c_GSH + H2O2 <=> c_GSSG
   modifiers: H2O2, c_GSH
   rate = cytosol * function_4_V_GPX_1(H2O2, K_H2O2_GPX, K_gsh_GPX, Vm_GPX, c_gsh)
   KEGG R00274
59. V_GR: c_GSSG + NADPH <=> 2 c_GSH
   modifiers: NADPH, c_GSSG
   rate = cytosol * function_4_V_GR_1(K_NADPH_GR, K_gsg_GR, NADPH, Vm_GR, c_gsg)
   KEGG R00115
60. c_gsh_degr: c_GSH => (nothing)
   modifiers: c_GSH
   rate = cytosol * function_4_c_gsh_degr_1(c_gsh)
   GO:0006751
61. c_gsg_degr: c_GSSG => (nothing)
   modifiers: c_GSSG
   rate = cytosol * function_4_c_gsg_degr_1(c_gsg)
   GO:0006751
62. V_ODC: Ornithine <=> Putrescine
   modifiers: Putrescine, Ornithine
   rate = cytosol * function_4_V_ODC_1(Kipodc, Kmodc, parameter_1, species_2, species_7)
   with Kipodc = 1300, Kmodc = 60
63. V_SAMDC: SAM <=> dcSAM
   modifiers: Spermine (lowers the rate), Putrescine (raises the rate), SAM, dcSAM
   rate = cytosol * function_4_V_SAMDC_1(Kapsamdc, Kiasamdc, Kissamdc, Kmsamdc, parameter_3, sam, species_1, species_2, species_3)
   with Kapsamdc = 0.5, Kiasamdc = 2.5, Kissamdc = 500, Kmsamdc = 50
64. V_SSAT_S: Spermine + Acetyl-CoA <=> Acetylspermine + CoA
   modifiers: Spermidine (lowers the rate), Spermine, Acetyl-CoA, CoA
   rate = cytosol * function_4_V_SSAT_S_1(C, Kmaccoassat, Kmcoassat, Kmdssat, Kmsssat, parameter_2, species_3, species_4, species_8, species_9)
   with C = 4.44, Kmaccoassat = 1.5, Kmcoassat = 40, Kmdssat = 130, Kmsssat = 35
65. V_SSAT_D: Spermidine + Acetyl-CoA <=> Acetylspermidine + CoA
   modifiers: Spermine (lowers the rate), Spermidine, Acetyl-CoA, CoA
   rate = cytosol * function_4_V_SSAT_D_1(Kmaccoassat, Kmcoassat, Kmdssat, Kmsssat, parameter_2, species_3, species_4, species_8, species_9)
   with Kmaccoassat = 1.5, Kmcoassat = 40, Kmdssat = 130, Kmsssat = 35
66. V_PAO_AD: Acetylspermidine <=> Putrescine
   modifiers: Acetylspermine (lowers the rate), Spermidine (lowers the rate), Spermine (lowers the rate), Acetylspermidine
   rate = cytosol * function_4_V_PAO_AD_1(Kmadpao, Kmaspao, Kmdpao, Kmspao, Vmpao, species_3, species_4, species_5, species_6)
   with Kmadpao = 14, Kmaspao = 0.6, Kmdpao = 50, Kmspao = 15, Vmpao = 621